Map of the initial reactions in the pentose phosphate pathway
COMPARATIVE DETERMINATION OF BIOMASS COMPOSITION IN DIFFERENTIALLY ACTIVE METABOLIC STATES. HSUAN-CHAO CHIU, et al. Genome Inform. ;20:171-182. PMC3245841, F4

Map of the initial reactions in the pentose phosphate pathway. zwf and gnd are responsible for NADPH production to generate reducing power for growth.
